Text mining of the figure suggests these Homo sapiens genes: IGF1, RICTOR, TSC2, TSC1, RHEB, UVRAG

Caption: Non-selective autophagy regulation during diabetic nephropathy (DN). During DN, autophagic turnover of mitochondria can be influenced by changes in several contributing factors, including insulin, IGF-1 (insulin-like growth factor-1), TGF-β, glucose and reactive oxygen species (ROS). These influences can act on the mechanistic target of rapamycin (mTOR) signalling pathway, which negatively regulates autophagy activity. Insulin, IGF-1 and TGF-β can modulate the mTOR pathway via the PI3K pathway. Increases in insulin or IGF-1 will suppress autophagy activity, while an increase in TGF-β will stimulate autophagy activity. Increases in glucose, with hyperglycaemia, can result in suppression of autophagy through activation of AMPK, which can activate the mTOR pathway. Finally, increases in ROS production can stimulate autophagy activation via inhibition of Atg4A/B or by directly acting on other components of the mTOR pathway, impairing activation.
Paper: Mitochondrial dysfunction and mitophagy: the beginning and end to diabetic nephropathy?. G C Higgins, et al. Br J Pharmacol. 2014 Apr;171(8):1917-1942. PMC3976613, Figure 2
Pathway figure: Non-selective autophagy regulation during diabetic nephropathy (DN)
